TAFA1 (Homo sapiens): relations recorded in Comparative Toxicogenomics Database
Gene-to-gene relations here were derived automatically, often by joining two papers through a shared chemical. They need not mean that one gene acts on the other.

TAFA1 is affected by Aflatoxin B2 alpha [PMID 30157460]; CGP 52608 [PMID 28238834]; benzo[a]pyrene [PMID 27901495]; bisphenol A [PMID 22576693, 25181051]; hydralazine [PMID 17183730]; valproic acid [PMID 17183730, 29154799].
TAFA1 is in a complex with RORA.